Pathway figure: Analysis of the shortest interaction paths and regulatory relationships among core genes
Paper: Decoding the antihypertensive mechanism of cannabidiol through integrative bioinformatics and machine learning. Xin Jiang, et al. J Cannabis Res. 2026;8(NA). PMC13267379, F5
Text mining of the figure suggests these Homo sapiens genes: TGFBR1, TGFB3, RRBP1, MAPK1, MAPK3, SRC, PKM, AKR1B1, TP53, HNF4A, THRB, FOXO1, DIP

Caption: Analysis of the shortest interaction paths and regulatory relationships among core genes. Red rectangles denote core proteins, while blue rectangles denote pathway intermediate proteins that participate in specific signaling or metabolic pathways. Green circles indicate metabolic or modification reactions (for example, phosphorylation), and orange circles indicate direct protein–protein binding (for example, receptor–ligand or enzyme–substrate interactions). Purple circles indicate regulation of gene expression by transcription factors (for example, activation or inhibition). Edge style specifies the functional type of each interaction between nodes (Substrate/Product, Enzyme, Activator, or Physical Interactor). Edge colors indicate interaction data sources, including Phosphopoint (phosphorylation site database), Bind (binding experiments), Netpath (signaling pathway database), Biogrid/Intact (protein interaction databases), Manual upload, and others
